Pathway figure: This figure illustrates the core TSC-mTor pathway, as discussed in the text
Paper: An Image Driven Systems Biology Approach for Neurodegenerative Disease Studies in the TSC-mTOR Pathway. Dominik Beck, et al. IEEE NIH Life Sci Syst Appl Workshop. :36-39. PMC3171509, F1
Automatic matches of the figure's words to Homo sapiens gene names (unchecked): TSC2, PTEN, TSC1, MTOR

Caption: This figure illustrates the core TSC-mTor pathway, as discussed in the text. The green signaling path relates to disease such as the Cowden syndrome, Bannayan Riley Rucvalcaba, Proteus syndrome and Lhermitte-Duclos. The purple signaling cascade relates to disease such as Familial cardiac hypertrophy, the Wolf-Parkinson-White syndrome and the Peutz–Jeghers syndrome. The blue signaling path relates to the tuberous sclerosis complex disease, affecting multi-organs and often leading to neurologic disorders. The red part is active in different types of cancers including ovarian, gastrointestinal, breast, sporadic and gall bladder and non-small cell carcinoma in the lung. A detailed overview about disease relating to this pathway is given in [].
